# hypothetical protein (PA2679)

Organism: Pseudomonas aeruginosa PAO1
Location: Cytoplasmic
General function: metabolic process
Specific function: methyltransferase activity